Nlrx1 (MGI:MGI:2429611)
Organism: Mus musculus
Type: Gene Ontology causal activity model

Annotated activities:
- Nlrx1 acts causally upstream of or within negative regulation of canonical NF-kappaB signal transduction [PMID 21703540]
- Nlrx1 acts causally upstream of or within negative regulation of innate immune response [PMID 21703540]
- Nlrx1 acts causally upstream of or within negative regulation of interleukin-6 production [PMID 21703540]
- Nlrx1 acts causally upstream of or within negative regulation of RIG-I signaling pathway [PMID 21703540]
- Nlrx1 acts causally upstream of or within negative regulation of interferon-beta production [PMID 21703540]
- Nlrx1 acts causally upstream of or within negative regulation of inflammatory response [PMID 21703540]
- Nlrx1 has protein binding; input Traf6 [PMID 21703540]
Other statements:
- Nlrx1 (located in mitochondrion) [PMID 18614015]